Decreased DNA methylation of FAM50B/PTCHD3 leads to decreased, Intellectual Quotient
Key event relationship 3502, AOP-Wiki
Upstream event: Decreased DNA methylation of FAM50B/PTCHD3
Downstream event: decreased, Intellectual Quotient

Part of:
- Decreased DNA methylation of FAM50B/PTCHD3 leading to IQ loss of children via PI3K-Akt pathway (AOP 569)